Reaction: Heparan sulfate <-> deltaUAp(1-4)GlcNAc-R + R-GlcA(1-4)GlcNAc (SABIO-RK)

Bacteroides thetaiotaomicron: heparin-sulfate lyase (EC 4.2.2.8), hepC (Q89YR9). Source: Structural basis of heparan sulfate-specific degradation by heparinase III (PMID 23011846).
  - Heparan sulfate => R-GlcA(1-4)GlcNAc + deltaUAp(1-4)GlcNAc-R; rate law Michaelis-Menten; recombinant; pH 7, 37 °C; concentration(Heparan sulfate) 0.03125 to 1 mg/ml, Km(Heparan sulfate) 6.8e-06 ± 3.3e-07 M, concentration(unknown compound) 0.001 mg/ml, Vmax 0.0021 katal g^-1